GADL1
Type: protein
Organism: Homo sapiens
Identifier: Q6ZQY3
Protein name: Acidic amino acid decarboxylase GADL1

Targets:
GADL1 up-regulates the quantity of beta-alanine zwitterion (small molecule) by chemical modification. PMID 22718265
GADL1 down-regulates the quantity of L-aspartate(1-) (small molecule) by chemical modification. PMID 22718265